Subunit: WNT7A
Organism: Homo sapiens

Complexes listed under this subunit:
- WNT7A, NOTUM [PDB; PDB:4uzq]